MNXR152832: 2-methylacyl-coa dehydrogenase, 2-Methylprop-2-enoyl-CoA forming

Reaction: 2-methylpropanoyl-CoA + FAD = 2-methylpropenoyl-CoA + FADH2 + 2 H(+)
Mass and charge balanced.
Compounds:
- 2-methylpropanoyl-CoA (MNXM1104531; chebi:57338), C25H38N7O17P3S, charge -4, SMILES CC(C)C(=O)SCCNC(=O)CCNC(=O)[C@H](O)C(C)(C)COP(=O)([O-])OP(=O)([O-])OC[C@H]1O[C@@H](N2C=NC3=C2N=CN=C3N)[C@H](O)[C@@H]1OP(=O)([O-])[O-]
- FAD (MNXM1364149; chebi:57692), C27H33N9O15P2, charge 0, SMILES CC1=CC2=C(C=C1C)N(C[C@H](O)[C@H](O)[C@H](O)COP(=O)(O)OP(=O)(O)OC[C@H]1O[C@@H](N3C=NC4=C3N=CN=C4N)[C@H](O)[C@@H]1O)C1=NC(=O)NC(=O)C1=N2
- 2-methylpropenoyl-CoA (MNXM1104781; chebi:62500), C25H36N7O17P3S, charge -4, SMILES C=C(C)C(=O)SCCNC(=O)CCNC(=O)[C@H](O)C(C)(C)COP(=O)([O-])OP(=O)([O-])OC[C@H]1O[C@@H](N2C=NC3=C2N=CN=C3N)[C@H](O)[C@@H]1OP(=O)([O-])[O-]
- FADH2 (MNXM1105762; chebi:58307), C27H33N9O15P2, charge -2, SMILES CC1=CC2=C(C=C1C)N(C[C@H](O)[C@H](O)[C@H](O)COP(=O)([O-])OP(=O)([O-])OC[C@H]1O[C@@H](N3C=NC4=C3N=CN=C4N)[C@H](O)[C@@H]1O)C1=C(N2)C(=O)NC(=O)N1
- H(+) (MNXM1; mnx:PROTON), H, charge 1, SMILES [H+]
EC numbers: 1.3.8; 1.3.8.-; 1.3.99; 1.3.99.12 (Transferred entry: 1.3.8.5); 1.3.99.3 (Transferred entry: 1.3.8.7, 1.3.8.8 and 1.3.8.9)

The same reaction in each source database:
- BiGG ACOAD9m (2-methylacyl-coa dehydrogenase, 2-Methylprop-2-enoyl-CoA forming): Flavin adenine dinucleotide reduced + 2-Methylprop-2-enoyl-CoA = Flavin adenine dinucleotide oxidized + Isobutyryl-CoA
- BiGG FADE233 (R02661): Flavin adenine dinucleotide reduced + 2-Methylprop-2-enoyl-CoA = Flavin adenine dinucleotide oxidized + Isobutyryl-CoA
- SABIO-RK 2557: FAD + 2-Methylpropanoyl-CoA = FADH2 + 2-Methylprop-2-enoyl-CoA
- ModelSEED rxn01924 (isobutyryl-CoA dehydrogenase; 2-Methylpropanoyl-CoA:(acceptor) 2,3-oxidoreductase; 2_Methylacyl_CoA_dehydrogenase; Branched-chain acyl-CoA dehydrogenase; MEPROPCOA-FAD-RXN.c): FAD + Isobutyryl-CoA = FADH2 + Methacrylyl-CoA
- ModelSEED rxn27993 (isobutyryl-CoA dehydrogenase; 2-Methylpropanoyl-CoA:(acceptor) 2,3-oxidoreductase; 2_Methylacyl_CoA_dehydrogenase; Branched-chain acyl-CoA dehydrogenase; MEPROPCOA-FAD-RXN.m): FAD + Isobutyryl-CoA = FADH2 + Methacrylyl-CoA
- VMH ACOAD9m: Flavin adenine dinucleotide oxidized + isobutyryl-CoA(4-) => Flavin adenine dinucleotide reduced + 2-Methylprop-2-enoyl-CoA
- VMH IBCOAMPO: Flavin adenine dinucleotide oxidized + isobutyryl-CoA(4-) => Flavin adenine dinucleotide reduced + 2-Methylprop-2-enoyl-CoA
